VCB-Cul2
Type: complex
Organism: Homo sapiens
Identifier: SIGNOR-C524
Members: VHL, RBX1, CUL2, ELOC, ELOB

Targets:
1. VCB-Cul2 (complex) destabilizes PRKCI by polyubiquitination. PMID 11574546
2. VCB-Cul2 (complex) destabilizes TNFRSF1B by polyubiquitination. PMID 15899873
3. VCB-Cul2 (complex) destabilizes USP20 by polyubiquitination. PMID 12056827
4. VCB-Cul2 (complex) destabilizes USP33 by polyubiquitination. PMID 11739384, PMID 12056827
5. VCB-Cul2 (complex) destabilizes VAV1 by polyubiquitination. PMID 10747851
6. VCB-Cul2 (complex) destabilizes EGFR by ubiquitination. PMID 15590694